Reaction: (9Z)-tetradecenoyl-CoA + H2O = (9Z)-tetradecenoate + H(+) + CoA
Mass and charge balanced.

The same reaction in each source database:
- Rhea: (9Z)-tetradecenoyl-CoA + H2O = (9Z)-tetradecenoate + CoA + H(+)
- SABIO-RK: H2O + Myristoleoyl-CoA = Coenzyme A + Myristoleic acid

Names: palmitoyl-CoA hydrolase
EC numbers: 3.1.2.2 (palmitoyl-CoA hydrolase)
Source identifiers: Rhea 40135, SABIO-RK 13506
MetaNetX MNXR127523
